S-adenosyl-L-methionine biosynthesis in Streptococcus sanguinis (strain SK36)

Class: Amino-acid biosynthesis

Sub-pathway: S-adenosyl-L-methionine from L-methionine
Step 1 of 1: S-adenosylmethionine synthase, gene metK (SSA_1495), UniProt A3CNY4, EC 2.5.1.6
  L-methionine + ATP + H2O = S-adenosyl-L-methionine + phosphate + diphosphate [RHEA:21080]
  Cofactors: Mg(2+), K(+)
  Location: Cytoplasm
  Evidence for the pathway: by sequence model
